ModelSEED biochemistry: EC 2.4.1 (part 13 of 14)

1594 reactions.

Digalactosyldiacylglycerol synthase (rxn38926): UDP-galactose + 9 H+ + 1-(9Z,12Z,15Z-octadecatrienoyl)-2-(7Z,10Z,13Z-hexadecatrienoyl)-3-O-beta-D-galactosyl-sn-glycerol => UDP + 1-18:1-2-16:0-digalactosyldiacylglycerol. EC 2.4.1.241; not balanced as written (CI:-10)
Digalactosyldiacylglycerol synthase (rxn38927): UDP + 1-18:2-2-16:0-digalactosyldiacylglycerol => UDP-galactose + 7 H+ + 1-(9Z,12Z,15Z-octadecatrienoyl)-2-(7Z,10Z,13Z-hexadecatrienoyl)-3-O-beta-D-galactosyl-sn-glycerol. EC 2.4.1.241; not balanced as written (CI:-8)
Digalactosyldiacylglycerol synthase (rxn38928): UDP + 1-18:3-2-16:0-digalactosyldiacylglycerol => UDP-galactose + 5 H+ + 1-(9Z,12Z,15Z-octadecatrienoyl)-2-(7Z,10Z,13Z-hexadecatrienoyl)-3-O-beta-D-galactosyl-sn-glycerol. EC 2.4.1.241; not balanced as written (CI:-6)
Digalactosyldiacylglycerol synthase (rxn38929): UDP + 1-16:0-2-18:2-digalactosyldiacylglycerol => UDP-galactose + 7 H+ + 1-(9Z,12Z,15Z-octadecatrienoyl)-2-(7Z,10Z,13Z-hexadecatrienoyl)-3-O-beta-D-galactosyl-sn-glycerol. EC 2.4.1.241; not balanced as written (CI:-8)
Digalactosyldiacylglycerol synthase (rxn38930): UDP + 1-16:0-2-18:3-digalactosyldiacylglycerol => UDP-galactose + 5 H+ + 1-(9Z,12Z,15Z-octadecatrienoyl)-2-(7Z,10Z,13Z-hexadecatrienoyl)-3-O-beta-D-galactosyl-sn-glycerol. EC 2.4.1.241; not balanced as written (CI:-6)
Digalactosyldiacylglycerol synthase (rxn38931): UDP-galactose + H+ + 1-(9Z,12Z-octadecadienoyl)-2-hexadecanoyl-3-O-beta-D-galactosyl-sn-glycerol <=> UDP + 1-18:1-2-16:0-digalactosyldiacylglycerol. EC 2.4.1.241; dG'0 -4.5 +/- 0.6 kcal/mol (eQuilibrator); not balanced as written (CI:-2)
Digalactosyldiacylglycerol synthase (rxn38932): UDP-galactose + 1-(9Z,12Z-octadecadienoyl)-2-hexadecanoyl-3-O-beta-D-galactosyl-sn-glycerol <=> UDP + 3 H+ + 1-18:3-2-16:0-digalactosyldiacylglycerol. EC 2.4.1.241; not balanced as written (CI:2)
Digalactosyldiacylglycerol synthase (rxn38933): UDP-galactose + 1-(9Z,12Z-octadecadienoyl)-2-hexadecanoyl-3-O-beta-D-galactosyl-sn-glycerol <=> UDP + H+ + 1-16:0-2-18:2-digalactosyldiacylglycerol. EC 2.4.1.241; dG'0 -2.4 +/- 0.6 kcal/mol (eQuilibrator)
Digalactosyldiacylglycerol synthase (rxn38934): UDP-galactose + 1-(9Z,12Z-octadecadienoyl)-2-hexadecanoyl-3-O-beta-D-galactosyl-sn-glycerol <=> UDP + 3 H+ + 1-16:0-2-18:3-digalactosyldiacylglycerol. EC 2.4.1.241; not balanced as written (CI:2)
Digalactosyldiacylglycerol synthase (rxn38935): UDP-galactose + 3 H+ + 1-(9Z,12Z,15Z-octadecatrienoyl)-2-hexadecanoyl-3-O-beta-D-galactosyl-sn-glycerol <=> UDP + 1-18:1-2-16:0-digalactosyldiacylglycerol. EC 2.4.1.241; not balanced as written (CI:-4)
Digalactosyldiacylglycerol synthase (rxn38936): UDP-galactose + H+ + 1-(9Z,12Z,15Z-octadecatrienoyl)-2-hexadecanoyl-3-O-beta-D-galactosyl-sn-glycerol <=> UDP + 1-18:2-2-16:0-digalactosyldiacylglycerol. EC 2.4.1.241; dG'0 -4.5 +/- 0.6 kcal/mol (eQuilibrator); not balanced as written (CI:-2)
Digalactosyldiacylglycerol synthase (rxn38937): UDP-galactose + H+ + 1-(9Z,12Z,15Z-octadecatrienoyl)-2-hexadecanoyl-3-O-beta-D-galactosyl-sn-glycerol <=> UDP + 1-16:0-2-18:2-digalactosyldiacylglycerol. EC 2.4.1.241; dG'0 -4.5 +/- 0.6 kcal/mol (eQuilibrator); not balanced as written (CI:-2)
Digalactosyldiacylglycerol synthase (rxn38938): UDP-galactose + 1-(9Z,12Z,15Z-octadecatrienoyl)-2-hexadecanoyl-3-O-beta-D-galactosyl-sn-glycerol <=> UDP + H+ + 1-16:0-2-18:3-digalactosyldiacylglycerol. EC 2.4.1.241; dG'0 -2.4 +/- 0.6 kcal/mol (eQuilibrator)
Digalactosyldiacylglycerol synthase (rxn38939): UDP-galactose + 3 H+ + 1-(9Z,12Z-octadecadienoyl)-2-(7Z-hexadecenoyl)-3-O-beta-D-galactosyl-sn-glycerol <=> UDP + 1-18:1-2-16:0-digalactosyldiacylglycerol. EC 2.4.1.241; not balanced as written (CI:-4)
Digalactosyldiacylglycerol synthase (rxn38940): UDP-galactose + H+ + 1-(9Z,12Z-octadecadienoyl)-2-(7Z-hexadecenoyl)-3-O-beta-D-galactosyl-sn-glycerol <=> UDP + 1-18:2-2-16:0-digalactosyldiacylglycerol. EC 2.4.1.241; dG'0 -4.5 +/- 0.6 kcal/mol (eQuilibrator); not balanced as written (CI:-2)
Digalactosyldiacylglycerol synthase (rxn38941): UDP-galactose + 1-(9Z,12Z-octadecadienoyl)-2-(7Z-hexadecenoyl)-3-O-beta-D-galactosyl-sn-glycerol <=> UDP + H+ + 1-18:3-2-16:0-digalactosyldiacylglycerol. EC 2.4.1.241; dG'0 -2.4 +/- 0.6 kcal/mol (eQuilibrator)
Digalactosyldiacylglycerol synthase (rxn38942): UDP-galactose + H+ + 1-(9Z,12Z-octadecadienoyl)-2-(7Z-hexadecenoyl)-3-O-beta-D-galactosyl-sn-glycerol <=> UDP + 1-16:0-2-18:2-digalactosyldiacylglycerol. EC 2.4.1.241; dG'0 -4.5 +/- 0.6 kcal/mol (eQuilibrator); not balanced as written (CI:-2)
Digalactosyldiacylglycerol synthase (rxn38943): UDP-galactose + 1-(9Z,12Z-octadecadienoyl)-2-(7Z-hexadecenoyl)-3-O-beta-D-galactosyl-sn-glycerol <=> UDP + H+ + 1-16:0-2-18:3-digalactosyldiacylglycerol. EC 2.4.1.241; dG'0 -2.4 +/- 0.6 kcal/mol (eQuilibrator)
Digalactosyldiacylglycerol synthase (rxn38944): UDP + 1-18:1-2-16:0-digalactosyldiacylglycerol => UDP-galactose + 5 H+ + 1-(9Z,12Z,15Z-octadecatrienoyl)-2-(7Z-hexadecenoyl)-3-O-beta-D-galactosyl-sn-glycerol. EC 2.4.1.241; not balanced as written (CI:-6)
Digalactosyldiacylglycerol synthase (rxn38945): UDP-galactose + 3 H+ + 1-(9Z,12Z,15Z-octadecatrienoyl)-2-(7Z-hexadecenoyl)-3-O-beta-D-galactosyl-sn-glycerol <=> UDP + 1-18:2-2-16:0-digalactosyldiacylglycerol. EC 2.4.1.241; not balanced as written (CI:-4)
Digalactosyldiacylglycerol synthase (rxn38946): UDP-galactose + H+ + 1-(9Z,12Z,15Z-octadecatrienoyl)-2-(7Z-hexadecenoyl)-3-O-beta-D-galactosyl-sn-glycerol <=> UDP + 1-18:3-2-16:0-digalactosyldiacylglycerol. EC 2.4.1.241; dG'0 -4.5 +/- 0.6 kcal/mol (eQuilibrator); not balanced as written (CI:-2)
Digalactosyldiacylglycerol synthase (rxn38947): UDP-galactose + 3 H+ + 1-(9Z,12Z,15Z-octadecatrienoyl)-2-(7Z-hexadecenoyl)-3-O-beta-D-galactosyl-sn-glycerol <=> UDP + 1-16:0-2-18:2-digalactosyldiacylglycerol. EC 2.4.1.241; not balanced as written (CI:-4)
Digalactosyldiacylglycerol synthase (rxn38948): UDP-galactose + H+ + 1-(9Z,12Z,15Z-octadecatrienoyl)-2-(7Z-hexadecenoyl)-3-O-beta-D-galactosyl-sn-glycerol <=> UDP + 1-16:0-2-18:3-digalactosyldiacylglycerol. EC 2.4.1.241; dG'0 -4.5 +/- 0.6 kcal/mol (eQuilibrator); not balanced as written (CI:-2)
Digalactosyldiacylglycerol synthase (rxn38949): UDP-galactose + 3 H+ + 1-(9Z-octadecenoyl)-2-(7Z,10Z-hexadecadienoyl)-3-O-beta-D-galactosyl-sn-glycerol <=> UDP + 1-18:1-2-16:0-digalactosyldiacylglycerol. EC 2.4.1.241; not balanced as written (CI:-4)
Digalactosyldiacylglycerol synthase (rxn38950): UDP-galactose + H+ + 1-(9Z-octadecenoyl)-2-(7Z,10Z-hexadecadienoyl)-3-O-beta-D-galactosyl-sn-glycerol <=> UDP + 1-18:2-2-16:0-digalactosyldiacylglycerol. EC 2.4.1.241; dG'0 -4.5 +/- 0.6 kcal/mol (eQuilibrator); not balanced as written (CI:-2)
Digalactosyldiacylglycerol synthase (rxn38951): UDP-galactose + 1-(9Z-octadecenoyl)-2-(7Z,10Z-hexadecadienoyl)-3-O-beta-D-galactosyl-sn-glycerol <=> UDP + H+ + 1-18:3-2-16:0-digalactosyldiacylglycerol. EC 2.4.1.241; dG'0 -2.4 +/- 0.6 kcal/mol (eQuilibrator)
Digalactosyldiacylglycerol synthase (rxn38952): UDP-galactose + H+ + 1-(9Z-octadecenoyl)-2-(7Z,10Z-hexadecadienoyl)-3-O-beta-D-galactosyl-sn-glycerol <=> UDP + 1-16:0-2-18:2-digalactosyldiacylglycerol. EC 2.4.1.241; dG'0 -4.5 +/- 0.6 kcal/mol (eQuilibrator); not balanced as written (CI:-2)
Digalactosyldiacylglycerol synthase (rxn38953): UDP-galactose + 1-(9Z-octadecenoyl)-2-(7Z,10Z-hexadecadienoyl)-3-O-beta-D-galactosyl-sn-glycerol <=> UDP + H+ + 1-16:0-2-18:3-digalactosyldiacylglycerol. EC 2.4.1.241; dG'0 -2.4 +/- 0.6 kcal/mol (eQuilibrator)
Digalactosyldiacylglycerol synthase (rxn38954): UDP + 1-18:1-2-16:0-digalactosyldiacylglycerol => UDP-galactose + 7 H+ + 1-(9Z,12Z,15Z-octadecatrienoyl)-2-(7Z,10Z-hexadecadienoyl)-3-O-beta-D-galactosyl-sn-glycerol. EC 2.4.1.241; not balanced as written (CI:-8)
Digalactosyldiacylglycerol synthase (rxn38955): UDP + 1-18:2-2-16:0-digalactosyldiacylglycerol => UDP-galactose + 5 H+ + 1-(9Z,12Z,15Z-octadecatrienoyl)-2-(7Z,10Z-hexadecadienoyl)-3-O-beta-D-galactosyl-sn-glycerol. EC 2.4.1.241; not balanced as written (CI:-6)
Digalactosyldiacylglycerol synthase (rxn38956): UDP-galactose + 3 H+ + 1-(9Z,12Z,15Z-octadecatrienoyl)-2-(7Z,10Z-hexadecadienoyl)-3-O-beta-D-galactosyl-sn-glycerol <=> UDP + 1-18:3-2-16:0-digalactosyldiacylglycerol. EC 2.4.1.241; not balanced as written (CI:-4)
Digalactosyldiacylglycerol synthase (rxn38957): UDP + 1-16:0-2-18:2-digalactosyldiacylglycerol => UDP-galactose + 5 H+ + 1-(9Z,12Z,15Z-octadecatrienoyl)-2-(7Z,10Z-hexadecadienoyl)-3-O-beta-D-galactosyl-sn-glycerol. EC 2.4.1.241; not balanced as written (CI:-6)
Digalactosyldiacylglycerol synthase (rxn38958): UDP-galactose + 3 H+ + 1-(9Z,12Z,15Z-octadecatrienoyl)-2-(7Z,10Z-hexadecadienoyl)-3-O-beta-D-galactosyl-sn-glycerol <=> UDP + 1-16:0-2-18:3-digalactosyldiacylglycerol. EC 2.4.1.241; not balanced as written (CI:-4)
Digalactosyldiacylglycerol synthase (rxn38959): UDP + 1-18:1-2-16:0-digalactosyldiacylglycerol => UDP-galactose + 5 H+ + 1-(9Z-octadecenoyl)-2-(7Z,10Z,13Z-hexadecatrienoyl)-3-O-beta-D-galactosyl-sn-glycerol. EC 2.4.1.241; not balanced as written (CI:-6)
Digalactosyldiacylglycerol synthase (rxn38960): UDP-galactose + 3 H+ + 1-(9Z-octadecenoyl)-2-(7Z,10Z,13Z-hexadecatrienoyl)-3-O-beta-D-galactosyl-sn-glycerol <=> UDP + 1-18:2-2-16:0-digalactosyldiacylglycerol. EC 2.4.1.241; not balanced as written (CI:-4)
Digalactosyldiacylglycerol synthase (rxn38961): UDP-galactose + H+ + 1-(9Z-octadecenoyl)-2-(7Z,10Z,13Z-hexadecatrienoyl)-3-O-beta-D-galactosyl-sn-glycerol <=> UDP + 1-18:3-2-16:0-digalactosyldiacylglycerol. EC 2.4.1.241; dG'0 -4.5 +/- 0.6 kcal/mol (eQuilibrator); not balanced as written (CI:-2)
Digalactosyldiacylglycerol synthase (rxn38962): UDP-galactose + 3 H+ + 1-(9Z-octadecenoyl)-2-(7Z,10Z,13Z-hexadecatrienoyl)-3-O-beta-D-galactosyl-sn-glycerol <=> UDP + 1-16:0-2-18:2-digalactosyldiacylglycerol. EC 2.4.1.241; not balanced as written (CI:-4)
Digalactosyldiacylglycerol synthase (rxn38963): UDP-galactose + H+ + 1-(9Z-octadecenoyl)-2-(7Z,10Z,13Z-hexadecatrienoyl)-3-O-beta-D-galactosyl-sn-glycerol <=> UDP + 1-16:0-2-18:3-digalactosyldiacylglycerol. EC 2.4.1.241; dG'0 -4.5 +/- 0.6 kcal/mol (eQuilibrator); not balanced as written (CI:-2)
Digalactosyldiacylglycerol synthase (rxn38964): UDP + 1-18:1-2-16:0-digalactosyldiacylglycerol => UDP-galactose + 7 H+ + 1-(9Z,12Z-octadecadienoyl)-2-(7Z,10Z,13Z-hexadecatrienoyl)-3-O-beta-D-galactosyl-sn-glycerol. EC 2.4.1.241; not balanced as written (CI:-8)
Digalactosyldiacylglycerol synthase (rxn38965): UDP + 1-18:2-2-16:0-digalactosyldiacylglycerol => UDP-galactose + 5 H+ + 1-(9Z,12Z-octadecadienoyl)-2-(7Z,10Z,13Z-hexadecatrienoyl)-3-O-beta-D-galactosyl-sn-glycerol. EC 2.4.1.241; not balanced as written (CI:-6)
Digalactosyldiacylglycerol synthase (rxn38966): UDP-galactose + 3 H+ + 1-(9Z,12Z-octadecadienoyl)-2-(7Z,10Z,13Z-hexadecatrienoyl)-3-O-beta-D-galactosyl-sn-glycerol <=> UDP + 1-18:3-2-16:0-digalactosyldiacylglycerol. EC 2.4.1.241; not balanced as written (CI:-4)
Digalactosyldiacylglycerol synthase (rxn38967): UDP + 1-16:0-2-18:2-digalactosyldiacylglycerol => UDP-galactose + 5 H+ + 1-(9Z,12Z-octadecadienoyl)-2-(7Z,10Z,13Z-hexadecatrienoyl)-3-O-beta-D-galactosyl-sn-glycerol. EC 2.4.1.241; not balanced as written (CI:-6)
Digalactosyldiacylglycerol synthase (rxn38968): UDP-galactose + 3 H+ + 1-(9Z,12Z-octadecadienoyl)-2-(7Z,10Z,13Z-hexadecatrienoyl)-3-O-beta-D-galactosyl-sn-glycerol <=> UDP + 1-16:0-2-18:3-digalactosyldiacylglycerol. EC 2.4.1.241; not balanced as written (CI:-4)
unnamed reaction (rxn46384): A-GALACTOSYLCERAMIDE + UDP-D-galactopyranose <=> UDP + H+ + Digalactosylceramide. EC 2.4.1.241; MetaCyc RXN-18302
NDP-glucose:1,4-alpha-D-glucan 4-alpha-D-glucosyltransferase (rxn07224): NDP-glucose <=> NDP. EC 2.4.1.242; KEGG R07261; Rhea 15873, 15874, 15875, 15876; not balanced as written (MI:C:-6/H:-10/O:-5)
granule-bound starch synthase I (rxn17587): NDP-glucoses <=> Nucleoside-Diphosphates. EC 2.4.1.242; MetaCyc 2.4.1.242-RXN; also called GBSS; GBSSI; GBSSII; NDP-glucose--starch glucosyltransferase; not balanced as written (MI:C:-6/H:-10/O:-5)
NDP-glucose--starch glucosyltransferase (rxn27517): NDP-glucoses <=> Nucleoside-Diphosphates. EC 2.4.1.242; MetaCyc 2.4.1.242-RXN; also called GBSS; GBSSI; GBSSII; NDP-glucose-starch glucosyltransferase; not balanced as written (MI:C:-6/H:-10/O:-5); obsolete duplicate of rxn17587
unnamed reaction (rxn41005): ADPglucose + 1-4-alpha-D-Glucan <=> ADP + Alpha-Amyloses. EC 2.4.1.242; MetaCyc RXN-14378; not balanced as written (MI:C:-14/H:-23/O:-16|CI:-1)
fructan:fructan 6G-fructosyltransferase (rxn17588): D-fructofuranosyl-2-1-D-glucopyranosides <=> D-fructofuranosyl-26-D-glucopyranosides. EC 2.4.1.243; MetaCyc 2.4.1.243-RXN; also called 1F(1-beta-D-fructofuranosyl)m sucrose:1F(1-beta-D-fructofuranosyl)nsucrose 6G-fructosyltransferase; 1F-oligo[beta-D-fructofuranosyl-(2->1)-]sucrose 6G-beta-D-fructotransferase; 6G-FFT; 6G-FT; not balanced as written (MI:C:19/H:31/O:15/R:1)
unnamed reaction (rxn40700): 2 1F-beta-D-Fructosylsucrose <=> Sucrose + 6G-di-beta-D-fructofuranosylsucrose. EC 2.4.1.243; MetaCyc RXN-15258
beta1,4-N-acetylgalactosaminyltransferase III (rxn17589): UDP-N-acetyl-D-galactosamine + CPD-8595 <=> UDP + H+ + CPD-8945. EC 2.4.1.244; MetaCyc 2.4.1.244-RXN; also called N-acetyl-beta-glucosaminyl-glycoprotein 4-beta-N-acetylgalactosaminyltransferase; UDP-N-acetyl-D-galactosamine:N-acetyl-D-glucosaminyl-group beta-1,4-N-acetylgalactosaminyltransferase; UDP-N-acetyl-D-galactosamine:N-acetyl-beta-D-glucosaminyl-group 4-beta-N-acetylgalactosaminyltransferase; beta1,4-N-acetylgalactosaminyltransferase IV; not balanced as written (CPDFORMERROR)
unnamed reaction (rxn45077): N-Acetyl-beta-D-glucosaminyl-glycopeptide + UDP-GalNAc <=> UDP + H+ + CPD-8945. EC 2.4.1.244; MetaCyc 2.4.1.244-RXN; not balanced as written (CPDFORMERROR)
ADP-glucose: D-glucose 1-alpha-D-glucosyltransferase (rxn13954): D-Glucose + ADPglucose <=> ADP + H+ + TRHL. EC 2.4.1.245; dG'0 -0.4 +/- 0.5 kcal/mol (eQuilibrator); KEGG R08946; Rhea 25408, 25409, 25410, 25411
ADP-glucose: D-glucose 1-alpha-D-glucosyltransferase (rxn15876): beta-D-Glucose + ADPglucose <=> ADP + H+ + TRHL. EC 2.4.1.245; dG'0 -0.6 +/- 0.6 kcal/mol (eQuilibrator); KEGG R08946
ADP-glucose: D-glucose 1-alpha-D-glucosyltransferase (rxn15877): ADPglucose + alpha-D-Glucose <=> ADP + H+ + TRHL. EC 2.4.1.245; dG'0 -0.6 +/- 0.6 kcal/mol (eQuilibrator); KEGG R08946
trehalose synthetase (rxn25697): ADPglucose + D-Glucose <=> ADP + H+ + TRHL. EC 2.4.1.245; dG'0 -2.7 +/- 0.7 kcal/mol (eQuilibrator); MetaCyc RXN-9603; also called ADP-glucose:D-glucose 1-alpha-D-glucosyltransferase; PhGT; TreT; UDP-glucose:glucose 1-glucosyltransferase
unnamed reaction (rxn41403): D-Glucose + NDP-alpha-D-glucoses <=> TRHL + Nucleoside-Diphosphates. EC 2.4.1.245; MetaCyc RXN-9603
GDP-mannose: D-fructose-6-phosphate 2-alpha-D-mannosyltransferase (rxn14357): D-fructose-6-phosphate + GDP-mannose <=> GDP + H+ + Mannosylfructose 6-phosphate. EC 2.4.1.246; KEGG R08947
GDP-mannose: D-fructose-6-phosphate 2-alpha-D-mannosyltransferase (rxn15878): GDP-mannose + beta-D-Fructose 6-phosphate <=> GDP + H+ + Mannosylfructose 6-phosphate. EC 2.4.1.246; KEGG R08947; MetaCyc RXN-9935; Rhea 26039, 26040, 26041, 26042; also called GDP-mannose:D-fructose-6-phosphate 2-alpha-D-mannosyltransferase; MFPS; mannosylfructose-6-phosphate synthase; mannosylfructose-phosphate synthase
beta-D-galactosyl-(1->4)-L-rhamnose:phosphate 1-alpha-D-galactosyltransferase (rxn16474): Phosphate + beta-D-Galactosyl-(1->4)-L-rhamnose <=> D-Galactose 1-phosphate + L-Rhamnose. EC 2.4.1.247; KEGG R09632; MetaCyc RXN-10755; Rhea 26474, 26475, 26476, 26477; also called D-galactosyl-beta1->4-L-rhamnose phosphorylase; GalRhaP; beta-D-galactosyl-(1->4)-L-rhamnose phosphorylase
beta-D-galactosyl-(1->4)-L-rhamnose:phosphate 1-alpha-D-galactosyltransferase (rxn16475): Phosphate + beta-D-Galactosyl-(1->4)-L-rhamnose <=> D-Galactose 1-phosphate + beta-L-Rhamnose. EC 2.4.1.247; KEGG R09632
beta-D-galactosyl-(1->4)-L-rhamnose:phosphate 1-alpha-D-galactosyltransferase (rxn16476): Phosphate + beta-D-Galactosyl-(1->4)-L-rhamnose <=> D-Galactose 1-phosphate + alpha-L-Rhamnose. EC 2.4.1.247; KEGG R09632
beta-D-galactosyl-(1->4)-L-rhamnose phosphorylase (rxn21102): Phosphate + beta-D-Galactosyl-(1->4)-L-rhamnose <=> D-Galactose 1-phosphate + L-Rhamnose. EC 2.4.1.247; KEGG R09632; MetaCyc RXN-10755; Rhea 26474, 26475, 26476, 26477; also called D-galactosyl-beta1->4-L-rhamnose phosphorylase; GalRhaP; beta-D-galactosyl-(1->4)-L-rhamnose:phosphate 1-alpha-D-galactosyltransferase; obsolete duplicate of rxn16474
(1->6)-alpha-D-glucan:(1->6)-alpha-D-glucan 6-alpha-D-[1->6alpha-D-glucano]-transferase (cyclizing) (rxn21405): 1-6-alpha-D-glucan <=> Cycloisomaltooligosaccharides. EC 2.4.1.248; MetaCyc RXN-11110; also called (1-6)-alpha-D-glucan:(1-6)-alpha-D-glucan 6-alpha-D-[1-6alpha-D-glucano]-transferase (cyclizing); cycloisomaltooligosaccharide glucanotransferase; not balanced as written (CPDFORMERROR)
UDP-glucose:delphinidin 3-O-(6''-O-malonyl)-beta-D-glucoside-3'-O-beta-D-glucoside 5'-O-glucosyltransferase (rxn07704): UDP-glucose + Delphinidin 3-O-(6''-O-malonyl)-beta-glucoside-3'-O-beta-glucoside => UDP + H+ + Ternatin C5. EC 2.4.1.249; dG'0 -18.8 +/- 0.5 kcal/mol (eQuilibrator); KEGG R07914; MetaCyc RXN-8209; also called UA3'5'GZ; UDP-glucose:anthocyanin 3',5'-O-glucosyltransferase; UDP-glucose:delphinidin 3-O-(6''-O-malonyl)-beta-D-glucoside 3'-O-glucosyltransferase; delphinidin-3-O-(6''-O-malonyl)-beta-glucoside-3'-O-beta-glucoside 5'-O-glucosyltransferase
delphinidin 3',5'-O-glucosyltransferase (rxn23654): delphinidin 3-O-(6''-O-malonyl)-beta-glucoside + 2 UDP-GLUCOSE => 2 UDP + 2 H+ + Ternatin C5. EC 2.4.1.249; MetaCyc RXN-13411
delphinidin 3',5'-O-glucosyltransferase (rxn37188): 2 UDP-glucose + delphinidin 3-O-(6''-O-malonyl)-beta-glucoside => 2 UDP + 2 H+ + Ternatin C5. EC 2.4.1.249; MetaCyc RXN-13411
UDP-N-acetyl-D-glucosamine:1D-myo-inositol 3-phosphate alpha-D-glycosyltransferase (rxn16478): UDP-N-acetylglucosamine + Inositol 3-phosphate <=> UDP + H+ + 1-O-(2-Acetamido-2-deoxy-alpha-D-glucopyranosyl)-1D-myo-inositol 3-phosphate. EC 2.4.1.250; KEGG R09634; Rhea 26188, 26189, 26190, 26191
D-inositol-3-phosphate glycosyltransferase (rxn24165): UDP-N-acetylglucosamine + Inositol 3-phosphate <=> UDP + H+ + 1-O-(2-acetamido-2-deoxy-alpha-D-glucopyranosyl)-D-myo-inositol-3-phosphate. EC 2.4.1.250; MetaCyc RXN-6501; also called MshA; UDP-N-acetyl-D-glucosamine:1D-myo-inositol 3-phosphate alpha-D-glycosyltransferase; mycothiol glycosyltransferases
GDP-mannose:GlcA-beta-(1->2)-D-Man-alpha-(1->3)-D-Glc-beta-(1->4)-D-Glc-alpha-1-diphospho-ditrans,octacis-undecaprenol 4-beta-mannosyltransferase (rxn16582): GDP-mannose + D-GlcA-beta-(1->2)-D-Man-alpha-(1->3)-D-Glc-beta-(1->4)-D-Glc-alpha-1-diphospho-ditrans,octacis-undecaprenol <=> GDP + H+ + D-Man-beta-(1->4)-GlcA-beta-(1->2)-D-Man-alpha-(1->3)-D-Glc-beta-(1->4)-D-Glc-alpha-1-diphospho-ditrans,octacis-undecaprenol. EC 2.4.1.251; KEGG R09734; Rhea 28306, 28307, 28308, 28309
GumI (rxn22136): GDP-mannose + GlcA-beta-(1,2)-D-Man-alpha-(1,3)-D-Glc-beta-(1,4)-Glc-alpha-1-diphosphoundecaprenol <=> GDP + H+ + D-Man-beta-(1->4)-GlcA-beta-(1->2)-D-Man-alpha-(1->3)-D-Glc-beta-(1->4)-D-Glc-alpha-1-diphospho-ditrans,octacis-undecaprenol. EC 2.4.1.251; MetaCyc RXN-11789; also called GDP-mannose:GlcA-beta-(1->2)-D-Man-alpha-(1->3)-D-Glc-beta-(1->4)-D-Glc-alpha-1-diphospho-ditrans,octacis-undecaprenol 4-beta-mannosyltransferase; GlcA-beta-(1->2)-D-Man-alpha-(1->3)-D-Glc-beta-(1->4)-D-Glc-alpha-1-diphospho-ditrans,octacis-undecaprenol 4-beta-mannosyltransferase
GDP-mannose:D-Glc-beta-(1->4)-Glc-alpha-1-diphospho-ditrans,octacis-undecaprenol 3-alpha-mannosyltransferase (rxn16581): GDP-mannose + D-Glc-beta-(1->4)-Glc-alpha-1-diphospho-ditrans,octacis-undecaprenol <=> GDP + H+ + D-Man-alpha-(1->3)-D-Glc-beta-(1->4)-D-Glc-alpha-1-diphospho-ditrans,octacis-undecaprenol. EC 2.4.1.252; KEGG R09733; Rhea 28310, 28311, 28312, 28313
GDP-mannose:D-Glc-beta-(1->4)-Glc-alpha-1-diphospho-ditrans,octacis-undecaprenol 3-alpha-mannosyltransferase (rxn22135): GDP-mannose + D-Glc-beta-(1,4)-Glc-alpha-1-diphosphoundecaprenol <=> GDP + H+ + D-Man-alpha-(1,3)-D-Glc-beta-(1,4)-Glc-alpha-1-diphosphoundecaprenol. EC 2.4.1.252; MetaCyc RXN-11788; also called AceA; GDP-mannose:cellobiosyl-diphosphopolyprenol alpha-mannosyltransferase; GumH; alpha1,3-mannosyltransferase AceA
UDP-D-glucuronate:5,6,7-trihydroxyflavone 7-O-glucuronosyltransferase (rxn16370): UDPglucuronate + Baicalein <=> UDP + H+ + Baicalin. EC 2.4.1.253; dG'0 -17.3 +/- 0.5 kcal/mol (eQuilibrator); KEGG R09529; MetaCyc RXN-11755; Rhea 28314, 28315, 28316, 28317; also called UBGAT; baicalein 7-O-glucuronosyltransferase
UDP-D-glucuronate:cyanidin-3-O-beta-glucoside 2-O-beta-glucuronosyltransferase (rxn16479): UDPglucuronate + Cyanidin 3-O-glucoside <=> UDP + H+ + Cyanidin 3-O-(2-O-beta-D-glucuronosyl)-beta-D-glucoside. EC 2.4.1.254; dG'0 -0.8 +/- 0.6 kcal/mol (eQuilibrator); KEGG R09635
UDP-glucuronic acid:anthocyanin glucuronosyltransferase (rxn22112): UDPglucuronate + Cyanidin 3-O-glucoside <=> UDP + H+ + cyanidin 3-O-beta-(2-O-beta-D-glucuronosyl)-beta-D-glucoside. EC 2.4.1.254; dG'0 -0.8 +/- 0.6 kcal/mol (eQuilibrator); MetaCyc RXN-11756; Rhea 28258, 28259, 28260, 28261; also called BpUGAT; BpUGT94B1; UDP-D-glucuronate:cyanidin-3-O-beta-glucoside 2-O-beta-glucuronosyltransferase; UDP-glucuronic acid:anthocyanidin 3-glucoside 2'-O-beta-glucuronosyltransferase
UDP-N-acetyl-D-glucosamine:protein-O-beta-N-acetyl-D-glucosaminyl transferase (rxn16520): UDP-N-acetylglucosamine + [Protein]-L-serine <=> UDP + H+ + [Protein]-3-O-(N-acetyl-D-glucosaminyl)-L-serine. EC 2.4.1.255; KEGG R09676
UDP-N-acetyl-D-glucosamine:protein-O-beta-N-acetyl-D-glucosaminyl transferase (rxn16521): UDP-N-acetylglucosamine + [Protein]-L-threonine <=> UDP + H+ + [Protein]-3-O-(N-acetyl-D-glucosaminyl)-L-threonine. EC 2.4.1.255; KEGG R09677
O-GlcNAc transferase (rxn22215): UDP-N-acetylglucosamine + Protein-L-serines <=> UDP + H+ + Protein-N-acetyl-D-glucosamin-L-serine. EC 2.4.1.255; MetaCyc RXN-11889; also called O-linked N-acetylglucosaminyltransferase; OGTase; UDP-N-acetyl-D-glucosamine:protein-O-beta-N-acetyl-D-glucosaminyl transferase; protein O-GlcNAc transferase
O-GlcNAc transferase (rxn22216): UDP-N-acetylglucosamine + Proteins-L-Threonines <=> UDP + H+ + Protein-N-acetyl-D-glucosamine-L-thr. EC 2.4.1.255; MetaCyc RXN-11890; also called O-linked N-acetylglucosaminyltransferase; OGTase; UDP-N-acetyl-D-glucosamine:protein-O-beta-N-acetyl-D-glucosaminyl transferase; protein O-GlcNAc transferase
ALG10 (rxn24099): CPD-166 + CPD-5170 <=> H+ + DOLICHOLP + OLIGOSACCHARIDE-DIPHOSPHODOLICHOL. EC 2.4.1.256; MetaCyc RXN-5472; also called Dol-P-Glc:Glc2Man9GlcNAc2-PP-Dol alpha-1,2-glucosyltransferase; not balanced as written (MI:C:-88/H:-147/N:-2/O:-70/R:1)
ALG10 (rxn24100): CPD-166 + CPD-5170 <=> H+ + DOLICHOLP + OLIGOSACCHARIDE-DIPHOSPHODOLICHOL. EC 2.4.1.256; MetaCyc RXN-5472; also called Dol-P-Glc:Glc2Man9GlcNAc2-PP-Dol alpha-1,2-glucosyltransferase; not balanced as written (MI:C:-88/H:-147/N:-2/O:-70/R:1); obsolete duplicate of rxn24099
unnamed reaction (rxn42839): CPD-166 + CPD-5170 <=> H+ + DOLICHOLP + CPD-18076. EC 2.4.1.256; MetaCyc RXN-5472
Alg2 mannosyltransferase (ambiguous) (rxn24083): GDP-mannose + CPD-5161 <=> GDP + H+ + CPD-5162. EC 2.4.1.257; MetaCyc RXN-5463; also called ALG2 (gene name, ambiguous); GDP-D-mannose:D-Man-alpha-(1->3)-D-Man-beta-(1->4)-D-GlcNAc-beta-(1->4)-D-GlcNAc-diphosphodolichol alpha-6-mannosyltransferase; GDP-Man:Man1GlcNAc2-PP-dolichol mannosyltransferase (ambiguous); GDP-Man:Man2GlcNAc2-PP-Dol alpha-1,6-mannosyltransferase
Alg2 mannosyltransferase (ambiguous) (rxn24084): GDP-mannose + CPD-5161 <=> GDP + H+ + CPD-5162. EC 2.4.1.257; MetaCyc RXN-5463; also called ALG2 (gene name, ambiguous); GDP-D-mannose:D-Man-alpha-(1->3)-D-Man-beta-(1->4)-D-GlcNAc-beta-(1->4)-D-GlcNAc-diphosphodolichol alpha-6-mannosyltransferase; GDP-Man:Man1GlcNAc2-PP-dolichol mannosyltransferase (ambiguous); GDP-Man:Man2GlcNAc2-PP-Dol alpha-1,6-mannosyltransferase; obsolete duplicate of rxn24083
Man5GlcNAc2-PP-Dol mannosyltransferase (rxn24087): CPD-171 + CPD-5164 <=> H+ + CPD-5165 + DOLICHOLP. EC 2.4.1.258; MetaCyc RXN-5466; also called ALG3; Alg3 alpha-1,3-mannosyl transferase; Dol-P-Man:Man5GlcNAc2-PP-Dol alpha-1,3-mannosyltransferase; Not56-like protein
Man5GlcNAc2-PP-Dol mannosyltransferase (rxn24088): CPD-171 + CPD-5164 <=> H+ + CPD-5165 + DOLICHOLP. EC 2.4.1.258; MetaCyc RXN-5466; also called ALG3; Alg3 alpha-1,3-mannosyl transferase; Dol-P-Man:Man5GlcNAc2-PP-Dol alpha-1,3-mannosyltransferase; Not56-like protein; obsolete duplicate of rxn24087
ALG9 mannosyltransferase (rxn24089): CPD-171 + CPD-5165 <=> H+ + CPD-5166 + DOLICHOLP. EC 2.4.1.259; MetaCyc RXN-5467; also called ALG9; ALG9 alpha1,2 mannosyltransferase; Dol-P-Man:Man6GlcNAc2-PP-Dol alpha-1,2-mannosyltransferase; dolichyl beta-D-mannosyl phosphate:D-Man-alpha-(1->2)-D-Man-alpha-(1->2)-D-Man-alpha-(1->3)-[D-Man-alpha-(1->3)-D-Man-alpha-(1->6)]-D-Man-beta-(1->4)-D-GlcNAc-beta-(1->4)-D-GlcNAc-diphosphodolichol alpha-1,2-mannosyltransferase
ALG9 mannosyltransferase (rxn24090): CPD-171 + CPD-5165 <=> H+ + CPD-5166 + DOLICHOLP. EC 2.4.1.259; MetaCyc RXN-5467; also called ALG9; ALG9 alpha1,2 mannosyltransferase; Dol-P-Man:Man6GlcNAc2-PP-Dol alpha-1,2-mannosyltransferase; dolichyl beta-D-mannosyl phosphate:D-Man-alpha-(1->2)-D-Man-alpha-(1->2)-D-Man-alpha-(1->3)-[D-Man-alpha-(1->3)-D-Man-alpha-(1->6)]-D-Man-beta-(1->4)-D-GlcNAc-beta-(1->4)-D-GlcNAc-diphosphodolichol alpha-1,2-mannosyltransferase; obsolete duplicate of rxn24089
Dol-P-Man:Man7GlcNAc2-PP-Dol alpha-1,6-mannosyltransferase (rxn24091): CPD-171 + CPD-5166 <=> H+ + CPD-5167 + DOLICHOLP. EC 2.4.1.260; MetaCyc RXN-5468; also called ALG12; ALG12 alpha1,6mannosyltransferase; ALG12 mannosyltransferase; EBS4
Dol-P-Man:Man7GlcNAc2-PP-Dol alpha-1,6-mannosyltransferase (rxn24092): CPD-171 + CPD-5166 <=> H+ + CPD-5167 + DOLICHOLP. EC 2.4.1.260; MetaCyc RXN-5468; also called ALG12; ALG12 alpha1,6mannosyltransferase; ALG12 mannosyltransferase; EBS4; obsolete duplicate of rxn24091
ALG9 mannosyltransferase (rxn24093): CPD-171 + CPD-5167 <=> H+ + CPD-5168 + DOLICHOLP. EC 2.4.1.261; MetaCyc RXN-5469; also called ALG9; ALG9 alpha1,2 mannosyltransferase; Dol-P-Man:Man8GlcNAc2-PP-Dol alpha-1,2-mannosyltransferase; dolichylphosphomannose-dependent ALG9 mannosyltransferase
ALG9 mannosyltransferase (rxn24094): CPD-171 + CPD-5167 <=> H+ + CPD-5168 + DOLICHOLP. EC 2.4.1.261; MetaCyc RXN-5469; also called ALG9; ALG9 alpha1,2 mannosyltransferase; Dol-P-Man:Man8GlcNAc2-PP-Dol alpha-1,2-mannosyltransferase; dolichylphosphomannose-dependent ALG9 mannosyltransferase; obsolete duplicate of rxn24093
UDP-D-glucuronate:soyasapogenol 3-O-D-glucuronosyltransferase (rxn16480): UDPglucuronate + Soyasapogenol B <=> UDP + H+ + Soyasapogenol B 3-O-D-glucuronide. EC 2.4.1.262; dG'0 -0.6 +/- 0.6 kcal/mol (eQuilibrator); KEGG R09636; Rhea 31475, 31476, 31477, 31478
soyasapogenol glucuronosyltransferase (rxn24603): UDPglucuronate + Soyasapogenol B <=> UDP + H+ + soyasapogenol B-3-O-beta-glucuronide. EC 2.4.1.262; dG'0 -0.6 +/- 0.6 kcal/mol (eQuilibrator); MetaCyc RXN-8086; also called UDP-D-glucuronate:soyasapogenol 3-O-D-glucuronosyltransferase; UGASGT; soyasapogenol B glucuronosyltransferase
UDP-D-glucose:abscisate beta-D-glucosyltransferase (rxn07406): UDP-glucose + (-)-ABA <=> UDP + Abscisic acid glucose ester. EC 2.4.1.263; dG'0 2.7 +/- 0.7 kcal/mol (eQuilibrator); KEGG R07575; MetaCyc RXN-8155; Rhea 31031, 31032, 31033, 31034; also called ABA-GTase; ABA-glucosyltransferase; AOG; abscisate beta-glucosyltransferase
abscisate beta-glucosyltransferase (rxn24655): (-)-ABA + UDP-GLUCOSE <=> UDP + Abscisic acid glucose ester. EC 2.4.1.263; dG'0 2.0 +/- 0.6 kcal/mol (eQuilibrator); MetaCyc RXN-8155; also called ABA-GTase; ABA-glucosyltransferase; AOG; UDP-D-glucose:abscisate beta-D-glucosyltransferase
UDP-glucuronate:D-Man-alpha-(1->3)-D-Glc-beta-(1->4)-D-Glc-alpha-1-diphospho-ditrans,octacis-undecaprenol beta-1,2-glucuronyltransferase (rxn16580): UDPglucuronate + D-Man-alpha-(1->3)-D-Glc-beta-(1->4)-D-Glc-alpha-1-diphospho-ditrans,octacis-undecaprenol <=> UDP + H+ + D-GlcA-beta-(1->2)-D-Man-alpha-(1->3)-D-Glc-beta-(1->4)-D-Glc-alpha-1-diphospho-ditrans,octacis-undecaprenol. EC 2.4.1.264; dG'0 -1.3 +/- 0.6 kcal/mol (eQuilibrator); KEGG R09732; Rhea 30631, 30632, 30633, 30634
UDP-glucuronate:D-Man-alpha-(1->3)-D-Glc-beta-(1->4)-D-Glc-alpha-1-diphospho-ditrans,octacis-undecaprenol beta-1,2-glucuronyltransferase (rxn22137): UDPglucuronate + D-Man-alpha-(1,3)-D-Glc-beta-(1,4)-Glc-alpha-1-diphosphoundecaprenol <=> UDP + H+ + GlcA-beta-(1,2)-D-Man-alpha-(1,3)-D-Glc-beta-(1,4)-Glc-alpha-1-diphosphoundecaprenol. EC 2.4.1.264; dG'0 -1.3 +/- 0.6 kcal/mol (eQuilibrator); MetaCyc RXN-11790; also called D-Man-alpha-(1->3)-D-Glc-beta-(1->4)-D-Glc-alpha-1-diphosphoundecaprenol 2-beta-glucuronyltransferase; GumK
Dol-P-Glc:Glc1Man9GlcNAc2-PP-Dol alpha-1,3-glucosyltransferase (rxn24097): CPD-166 + CPD-5169 <=> H+ + CPD-5170 + DOLICHOLP. EC 2.4.1.265; MetaCyc RXN-5471; also called ALG8; dolichyl-P-Glc:Glc1Man2GlcNAc2-PPdolichol alpha-1,3-glucosyltransferase
Dol-P-Glc:Glc1Man9GlcNAc2-PP-Dol alpha-1,3-glucosyltransferase (rxn24098): CPD-166 + CPD-5169 <=> H+ + CPD-5170 + DOLICHOLP. EC 2.4.1.265; MetaCyc RXN-5471; also called ALG8; dolichyl-P-Glc:Glc1Man2GlcNAc2-PPdolichol alpha-1,3-glucosyltransferase; obsolete duplicate of rxn24097
NDP-glucose:3-phospho-D-glycerate 2-alpha-D-glucosyltransferase (rxn16506): 3-Phosphoglycerate + NDP-glucose <=> NDP + 2-O-(alpha-D-Glucopyranosyl)-3-phospho-D-glycerate. EC 2.4.1.266; KEGG R09663; Rhea 47244, 47245, 47246, 47247
glucosyl-3-phosphoglycerate synthase (rxn25196): 3-Phosphoglycerate + NDP-alpha-D-glucoses <=> 2-O-(alpha-D-Glucopyranosyl)-3-phospho-D-glycerate + Nucleoside-Diphosphates. EC 2.4.1.266; MetaCyc RXN-8851; also called GPG synthase; GpgS protein; NDP-glucose:3-phospho-D-glycerate 2-alpha-D-glucosyltransferase; a NDP-glucose glucosyl-3-phosphoglycerate synthase
ALG6 (rxn24095): CPD-166 + CPD-5168 <=> H+ + CPD-5169 + DOLICHOLP. EC 2.4.1.267; MetaCyc RXN-5470; also called Dol-P-Glc:Man9GlcNAc2-PP-Dol alpha-1,3-glucosyltransferase
ALG6 (rxn24096): CPD-166 + CPD-5168 <=> H+ + CPD-5169 + DOLICHOLP. EC 2.4.1.267; MetaCyc RXN-5470; also called Dol-P-Glc:Man9GlcNAc2-PP-Dol alpha-1,3-glucosyltransferase; obsolete duplicate of rxn24095
ADP-glucose:D-glycerate 2-alpha-D-glucosyltransferase (rxn16508): Glycerate + ADPglucose <=> ADP + H+ + 2-O-(alpha-D-Glucopyranosyl)-D-glycerate. EC 2.4.1.268; dG'0 -1.1 +/- 0.7 kcal/mol (eQuilibrator); KEGG R09665; MetaCyc RXN-12028; Rhea 30923, 30924, 30925, 30926; also called Ggs (gene name); glucosylglycerate synthase
GDP-mannose:D-glycerate 2-alpha-D-mannosyltransferase (rxn16509): GDP-mannose + Glycerate <=> GDP + H+ + alpha-Mannosylglycerate. EC 2.4.1.269; KEGG R09666; MetaCyc RXN-8849; Rhea 30639, 30640, 30641, 30642; also called mannosylglycerate synthase
unnamed reaction (rxn47430): GDP + H+ => GDP-mannose + Glycerate. EC 2.4.1.269; dG'0 -167.6 +/- 1.8 kcal/mol (dGPredictor); MetaCyc RXN-8849; not balanced as written (MI:C:-9/H:-15/O:-9|CI:1)
GDP-mannose:2-O-(alpha-D-glucosyl)-3-phospho-D-glycerate 2-O-alpha-D-mannosyltransferase (rxn16510): GDP-mannose + 2-O-(alpha-D-Glucopyranosyl)-3-phospho-D-glycerate <=> GDP + H+ + 2-O-[2-O-(alpha-D-Mannopyranosyl)-alpha-D-glucopyranosyl]-3-phospho-D-glycerate. EC 2.4.1.270; KEGG R09667; Rhea 31323, 31324, 31325, 31326
mannosylglucosyl-3-phosphoglycerate synthase (rxn22324): GDP-mannose + 2-O-(alpha-D-Glucopyranosyl)-3-phospho-D-glycerate <=> GDP + H+ + 2-[2-O-(alpha-D-mannopyranosyl)-alpha-D-glucopyranosyl]-3-phospho-D-glycerate. EC 2.4.1.270; MetaCyc RXN-12029; also called GDP-mannose:2-O-(alpha-D-glucosyl)-3-phospho-D-glycerate 2-O-alpha-D-mannosyltransferase; MggA; mannosylflucosyl-3-phosphoglycerate synthase
UDP-glucose:crocetin 8-O-D-glucosyltransferase (rxn16601): UDP-glucose + Crocetin <=> UDP + beta-D-Glucosyl crocetin. EC 2.4.1.271; dG'0 3.1 +/- 0.7 kcal/mol (eQuilibrator); KEGG R09757; MetaCyc RXN-8471; Rhea 31463, 31464, 31465, 31466; also called crocetin GTase; crocetin glucosyltransferase
UDP-glucose:beta-D-glucosylcrocetin 8'-O-D-glucosyltransferase (rxn16602): UDP-glucose + beta-D-Glucosyl crocetin <=> UDP + Bis(beta-D-glucosyl) crocetin. EC 2.4.1.271; dG'0 2.7 +/- 0.7 kcal/mol (eQuilibrator); KEGG R09758; MetaCyc RXN-8473; Rhea 31467, 31468, 31469, 31470; also called UDP-glucose:crocetin 8-O-D-glucosyltransferase; crocetin GTase; crocetin glucosyltransferase